Glycolysis in Bifidobacterium adolescentis (strain ATCC 15703 / DSM 20083 / NCTC 11814 / E194a)

Class: Carbohydrate degradation

Sub-pathway: D-glyceraldehyde 3-phosphate from glycerone phosphate
Step 1 of 1: Triosephosphate isomerase, gene tpiA (BAD_0834), UniProt A1A1N2, EC 5.3.1.1
  D-glyceraldehyde 3-phosphate = dihydroxyacetone phosphate [RHEA:18585]
  Location: Cytoplasm
  Function: Involved in the gluconeogenesis. Catalyzes stereospecifically the conversion of dihydroxyacetone phosphate (DHAP) to D-glyceraldehyde-3-phosphate (G3P).
  Evidence for the pathway: by sequence model

Sub-pathway: pyruvate from D-glyceraldehyde 3-phosphate
Step 2 of 5: Phosphoglycerate kinase, gene pgk (BAD_0835), UniProt A1A1N3, EC 2.7.2.3
  (2R)-3-phosphoglycerate + ATP = (2R)-3-phospho-glyceroyl phosphate + ADP [RHEA:14801]
  Location: Cytoplasm
  Evidence for the pathway: by sequence model
Step 4 of 5: Enolase, gene eno (BAD_0645), UniProt A1A143, EC 4.2.1.11
  (2R)-2-phosphoglycerate = phosphoenolpyruvate + H2O [RHEA:10164]
  Cofactors: Mg(2+)
  Location: Cytoplasm. Secreted. Cell surface
  Function: Catalyzes the reversible conversion of 2-phosphoglycerate (2-PG) into phosphoenolpyruvate (PEP). It is essential for the degradation of carbohydrates via glycolysis.
  Evidence for the pathway: by sequence model
